ERBB4 (erb-b2 receptor tyrosine kinase 4)
Homo sapiens, PhosphoSitePlus kinase-substrate dataset

Notation: residue and position, then seven residues on each side, with modifiable residues in lower case

Substrates (1):
- ERBB4 (erb-b2 receptor tyrosine kinase 4): Y1056 GHsPPPAyTPMSGNQ (in vitro); Y1162 RDKPKQEyLNPVEEN (in vitro); Y1284 IVAENPEyLSEFSLK (in vitro)
